Caption: Colored arrows represent the magnitude of flux and the colors can be mapped to their flux values with the color bar.
Paper: Assessing the impact of the 4CL enzyme complex on the robustness of monolignol biosynthesis using metabolic pathway analysis. Punith Naik, et al. PLoS One. 2018;13(3):e0193896. PMC5839572, F2
Pathway figure: Assessing the impact of the 4CL enzyme complex on the robustness of monolignol biosynthesis using metabolic pathway analysis
